Organism: Salinispora tropica (strain ATCC BAA-916 / DSM 44818 / JCM 13857 / NBRC 105044 / CNB-440)

Sub-pathway: alpha-ribazole from 5,6-dimethylbenzimidazole
Step 1 of 2: Nicotinate-nucleotide--dimethylbenzimidazole phosphoribosyltransferase, gene cobT (Strop_3546), UniProt A4XAM8, EC 2.4.2.21
  5,6-dimethylbenzimidazole + nicotinate beta-D-ribonucleotide = alpha-ribazole 5'-phosphate + nicotinate + H(+) [RHEA:11196]
  Evidence for the pathway: by sequence model

Pathway: alpha-ribazole biosynthesis (nucleoside biosynthesis) in Salinispora tropica (strain ATCC BAA-916 / DSM 44818 / JCM 13857 / NBRC 105044 / CNB-440).
